BioModels MODEL1009150000: Gille2010_HepatoNet1_Metabolic_Network (part 2 of 11)

Publication: PMID 20823849

This is the genome-scale metabolic network of a hepatocyte described in the article:
HepatoNet1: a comprehensive metabolic reconstruction of the human hepatocyte for the analysis of liver physiology.
Gille C, Bölling C, Hoppe A, Bulik S, Hoffmann S, Hübner K, Karlstädt A, Ganeshan R, König M, Rother K, Weidlich M, Behre J and Holzhütter HG. Mol Syst Biol. 2010 Sep 7;6:411.; PmID: 20823849 , DOI: 10.1038/msb.2010.62
Abstract:
We present HepatoNet1, the first reconstruction of a comprehensive metabolic network of the human hepatocyte that is shown to accomplish a large canon of known metabolic liver functions. The network comprises 777 metabolites in six intracellular and two extracellular compartments and 2539 reactions, including 1466 transport reactions. It is based on the manual evaluation of >1500 original scientific research publications to warrant a high-quality evidence-based model. The final network is the result of an iterative process of data compilation and rigorous computational testing of network functionality by means of constraint-based modeling techniques. Taking the hepatic detoxification of ammonia as an example, we show how the availability of nutrients and oxygen may modulate the interplay of various metabolic pathways to allow an efficient response of the liver to perturbations of the homeostasis of blood compounds.
This model was taken from the supplementary materials of the article. Only the notes and the compartment names were slightly altered.

- Spermidine(c): symbol HC00269_c; in cytosol
- Spermidine(s): symbol HC00269_s; in extracellular_sinusoidal_space; fixed
- L-Carnitine(r): symbol HC00270_r; in Golgi_EndoplasmaticReticulum
- L-Carnitine(c): symbol HC00270_c; in cytosol
- L-Carnitine(m): symbol HC00270_m; in mitochondrion
- L-Carnitine(p): symbol HC00270_p; in peroxysome
- Sphingosine(c): symbol HC00271_c; in cytosol
- 2-Oxoadipate(c): symbol HC00273_c; in cytosol
- 2-Oxoadipate(m): symbol HC00273_m; in mitochondrion
- GDP-L-fucose(c): symbol HC00275_c; in cytosol; fixed
- Citrulline(c): symbol HC00277_c; in cytosol
- Citrulline(s): symbol HC00277_s; in extracellular_sinusoidal_space; fixed
- Citrulline(m): symbol HC00277_m; in mitochondrion
- Kynurenine(c): symbol HC00278_c; in cytosol
- Glucosamine(c): symbol HC00279_c; in cytosol; fixed
- Glucosamine(s): symbol HC00279_s; in extracellular_sinusoidal_space; fixed
- Deoxyguanosine(c): symbol HC00280_c; in cytosol
- Deoxyguanosine(s): symbol HC00280_s; in extracellular_sinusoidal_space; fixed
- Deoxyguanosine(m): symbol HC00280_m; in mitochondrion
- Acetoacetyl-CoA(c): symbol HC00282_c; in cytosol
- Acetoacetyl-CoA(m): symbol HC00282_m; in mitochondrion
- Acetoacetyl-CoA(p): symbol HC00282_p; in peroxysome
- 4-Aminobutyrate(c): symbol HC00284_c; in cytosol
- 4-Aminobutyrate(m): symbol HC00284_m; in mitochondrion
- (S)-Dihydroorotate(c): symbol HC00285_c; in cytosol
- Geranyl-PP(p): symbol HC00288_p; in peroxysome
- Thioredoxin(c): symbol HC00289_c; in cytosol; fixed
- Oxidized_thioredoxin(c): symbol HC00290_c; in cytosol
- 6-Phospho-D-gluconate(r): symbol HC00292_r; in Golgi_EndoplasmaticReticulum
- 6-Phospho-D-gluconate(c): symbol HC00292_c; in cytosol
- Ethanolamine-P(c): symbol HC00293_c; in cytosol
- 2-Methyl-3-oxopropanoate(c): symbol HC00296_c; in cytosol
- 2-Methyl-3-oxopropanoate(m): symbol HC00296_m; in mitochondrion
- Glucosamine-6P(c): symbol HC00298_c; in cytosol
- Fructose-1,6PP(c): symbol HC00300_c; in cytosol
- HMG-CoA(c): symbol HC00302_c; in cytosol
- HMG-CoA(m): symbol HC00302_m; in mitochondrion
- HMG-CoA(p): symbol HC00302_p; in peroxysome
- N-Acetylglucosamine-6P(c): symbol HC00303_c; in cytosol
- dAMP(c): symbol HC00304_c; in cytosol
- dGDP(c): symbol HC00305_c; in cytosol
- dGDP(m): symbol HC00305_m; in mitochondrion
- dGMP(c): symbol HC00306_c; in cytosol
- dGMP(s): symbol HC00306_s; in extracellular_sinusoidal_space; fixed
- dGMP(m): symbol HC00306_m; in mitochondrion
- dTDP(c): symbol HC00307_c; in cytosol
- dTDP(s): symbol HC00307_s; in extracellular_sinusoidal_space; fixed
- dTMP(c): symbol HC00308_c; in cytosol
- dTMP(s): symbol HC00308_s; in extracellular_sinusoidal_space; fixed
- dTMP(m): symbol HC00308_m; in mitochondrion
- dUMP(c): symbol HC00309_c; in cytosol
- dUMP(m): symbol HC00309_m; in mitochondrion
- Urate(c): symbol HC00310_c; in cytosol
- Urate(s): symbol HC00310_s; in extracellular_sinusoidal_space; fixed
- Urate(p): symbol HC00310_p; in peroxysome
- Thiamin(c): symbol HC00316_c; in cytosol
- Thiamin(s): symbol HC00316_s; in extracellular_sinusoidal_space; fixed
- Xylitol(c): symbol HC00317_c; in cytosol
- Malonate(c): symbol HC00319_c; in cytosol
- Malonate(m): symbol HC00319_m; in mitochondrion
- Xanthine(c): symbol HC00320_c; in cytosol
- Xanthine(p): symbol HC00320_p; in peroxysome
- Carnosine(c): symbol HC00321_c; in cytosol
- Guanosine(c): symbol HC00322_c; in cytosol
- Guanosine(s): symbol HC00322_s; in extracellular_sinusoidal_space; fixed
- Guanosine(m): symbol HC00322_m; in mitochondrion
- Histamine(b): symbol HC00323_b; in bile_canaliculus
- Histamine(c): symbol HC00323_c; in cytosol
- Histamine(s): symbol HC00323_s; in extracellular_sinusoidal_space; fixed
- Ubiquinol(m): symbol HC00324_m; in mitochondrion
- Ubiquinone(m): symbol HC00329_m; in mitochondrion; fixed
- Isoleucine(c): symbol HC00334_c; in cytosol; fixed
- Isoleucine(s): symbol HC00334_s; in extracellular_sinusoidal_space; fixed
- Isoleucine(l): symbol HC00334_l; in lysosome
- Isoleucine(m): symbol HC00334_m; in mitochondrion
- Stearoyl-CoA(r): symbol HC00338_r; in Golgi_EndoplasmaticReticulum
- Stearoyl-CoA(c): symbol HC00338_c; in cytosol
- Dihydrofolate(c): symbol HC00340_c; in cytosol
- Dihydrofolate(m): symbol HC00340_m; in mitochondrion
- cis-Aconitate(c): symbol HC00342_c; in cytosol
- cis-Aconitate(m): symbol HC00342_m; in mitochondrion
- (R)-Mevalonate(c): symbol HC00343_c; in cytosol
- (R)-Mevalonate(p): symbol HC00343_p; in peroxysome
- 5,6-Dihydrouracil(c): symbol HC00348_c; in cytosol
- 5-Aminolevulinate(c): symbol HC00349_c; in cytosol
- 5-Aminolevulinate(m): symbol HC00349_m; in mitochondrion
- N-Carbamoyl-L-aspartate(c): symbol HC00356_c; in cytosol
- N-Formimino-L-glutamate(c): symbol HC00357_c; in cytosol
- 5-Methyl-THF(c): symbol HC00358_c; in cytosol
- 5,10-Methenyl-THF(c): symbol HC00360_c; in cytosol
- 5,10-Methenyl-THF(m): symbol HC00360_m; in mitochondrion
- Sedoheptulose-1,7PP(c): symbol HC00361_c; in cytosol
- Farnesyl-PP(r): symbol HC00362_r; in Golgi_EndoplasmaticReticulum
- Farnesyl-PP(p): symbol HC00362_p; in peroxysome
- Saccharopine(m): symbol HC00363_m; in mitochondrion
- Nicotinamide_D-ribonucleotide(c): symbol HC00366_c; in cytosol
- dCTP(c): symbol HC00367_c; in cytosol; fixed
- dTTP(c): symbol HC00368_c; in cytosol; fixed
- dTTP(s): symbol HC00368_s; in extracellular_sinusoidal_space; fixed
- dUTP(c): symbol HC00369_c; in cytosol
- dUTP(m): symbol HC00369_m; in mitochondrion
- Ethanol(c): symbol HC00377_c; in cytosol
- Ethanol(s): symbol HC00377_s; in extracellular_sinusoidal_space; fixed
- Ribitol(c): symbol HC00380_c; in cytosol
- Ribitol(s): symbol HC00380_s; in extracellular_sinusoidal_space; fixed
- Cytidine(c): symbol HC00381_c; in cytosol
- Cytidine(s): symbol HC00381_s; in extracellular_sinusoidal_space; fixed
- Bilirubin(r): symbol HC00385_r; in Golgi_EndoplasmaticReticulum
- Bilirubin(c): symbol HC00385_c; in cytosol
- Bilirubin(s): symbol HC00385_s; in extracellular_sinusoidal_space; fixed
- Cystine(c): symbol HC00389_c; in cytosol
- Cystine(s): symbol HC00389_s; in extracellular_sinusoidal_space; fixed
- Folate(c): symbol HC00396_c; in cytosol
- Folate(s): symbol HC00396_s; in extracellular_sinusoidal_space; fixed
- Folate(m): symbol HC00396_m; in mitochondrion
- Oleoyl-CoA(r): symbol HC00400_r; in Golgi_EndoplasmaticReticulum
- Oleoyl-CoA(c): symbol HC00400_c; in cytosol
- Oleoyl-CoA(m): symbol HC00400_m; in mitochondrion
- Hexadecanal(c): symbol HC00405_c; in cytosol
- Hypotaurine(c): symbol HC00406_c; in cytosol
- Deoxyuridine(c): symbol HC00410_c; in cytosol
- Deoxyuridine(s): symbol HC00410_s; in extracellular_sinusoidal_space; fixed
- Glutaryl-CoA(m): symbol HC00411_m; in mitochondrion
- NO(c): symbol HC00415_c; in cytosol
- NO(s): symbol HC00415_s; in extracellular_sinusoidal_space; fixed
- Pyridoxamine(c): symbol HC00416_c; in cytosol
- Pyridoxamine(s): symbol HC00416_s; in extracellular_sinusoidal_space; fixed
- Triphosphate(c): symbol HC00418_c; in cytosol; fixed
- Homogentisate(c): symbol HC00423_c; in cytosol
- Methylglyoxal(c): symbol HC00425_c; in cytosol
- Methylglyoxal(s): symbol HC00425_s; in extracellular_sinusoidal_space; fixed
- Noradrenaline(b): symbol HC00426_b; in bile_canaliculus
- Noradrenaline(c): symbol HC00426_c; in cytosol
- Noradrenaline(s): symbol HC00426_s; in extracellular_sinusoidal_space; fixed
- 4-Aminobutanal(s): symbol HC00428_s; in extracellular_sinusoidal_space; fixed
- 4-Aminobutanal(m): symbol HC00428_m; in mitochondrion
- Deoxyadenosine(c): symbol HC00431_c; in cytosol
- Deoxyadenosine(s): symbol HC00431_s; in extracellular_sinusoidal_space; fixed
- CDP-ethanolamine(c): symbol HC00433_c; in cytosol
- cAMP(c): symbol HC00434_c; in cytosol
- Betaine_aldehyde(c): symbol HC00435_c; in cytosol
- Glyceraldehyde(c): symbol HC00436_c; in cytosol
- Glyceraldehyde(m): symbol HC00436_m; in mitochondrion
- Dihydrolipoamide(m): symbol HC00437_m; in mitochondrion
- Guanidinoacetate(c): symbol HC00439_c; in cytosol
- Phosphocholine(c): symbol HC00442_c; in cytosol
- Phenylacetaldehyde(c): symbol HC00448_c; in cytosol
- Phenylacetaldehyde(m): symbol HC00448_m; in mitochondrion
- 3-Sulfinoalanine(c): symbol HC00451_c; in cytosol
- Ribose-1P(c): symbol HC00456_c; in cytosol
- Pyridoxine-P(c): symbol HC00459_c; in cytosol
- 2,5-Dihydroxybenzoate(c): symbol HC00460_c; in cytosol
- Isobutyryl-CoA(m): symbol HC00462_m; in mitochondrion
- 2PG(c): symbol HC00463_c; in cytosol
- 3-Hydroxyanthranilate(c): symbol HC00464_c; in cytosol
- Mannose-1P(c): symbol HC00466_c; in cytosol
- 5-Hydroxy-L-tryptophan(c): symbol HC00472_c; in cytosol
- N-Acetyl-D-mannosamine(r): symbol HC00474_r; in Golgi_EndoplasmaticReticulum
- N-Acetyl-D-mannosamine(c): symbol HC00474_c; in cytosol; fixed
- N-Acetyl-D-mannosamine(s): symbol HC00474_s; in extracellular_sinusoidal_space; fixed
- Pyridoxamine-P(c): symbol HC00475_c; in cytosol
- Xanthosine-5P(c): symbol HC00478_c; in cytosol
- 5-Formiminotetrahydrofolate(c): symbol HC00483_c; in cytosol
- Fructose-2,6PP(c): symbol HC00484_c; in cytosol
- gamma-Glutamyl-cysteine(c): symbol HC00487_c; in cytosol
- 2-Deoxy-D-ribose-1P(c): symbol HC00489_c; in cytosol
- 2-Deoxy-D-ribose-5P(c): symbol HC00490_c; in cytosol
- Methylmalonyl-CoA(m): symbol HC00495_m; in mitochondrion
- Cholate(r): symbol HC00502_r; in Golgi_EndoplasmaticReticulum
- Cholate(b): symbol HC00502_b; in bile_canaliculus; fixed
- Cholate(c): symbol HC00502_c; in cytosol
- Cholate(s): symbol HC00502_s; in extracellular_sinusoidal_space; fixed
- O2.-(c): symbol HC00505_c; in cytosol
- O2.-(s): symbol HC00505_s; in extracellular_sinusoidal_space; fixed
- dCDP(c): symbol HC00506_c; in cytosol
- Oleate(r): symbol HC00510_r; in Golgi_EndoplasmaticReticulum
- Oleate(c): symbol HC00510_c; in cytosol
- Oleate(s): symbol HC00510_s; in extracellular_sinusoidal_space
- Oleate(l): symbol HC00510_l; in lysosome
- Betaine(c): symbol HC00515_c; in cytosol
- Spermine(c): symbol HC00525_c; in cytosol
- Spermine(s): symbol HC00525_s; in extracellular_sinusoidal_space; fixed
- Squalene(r): symbol HC00526_r; in Golgi_EndoplasmaticReticulum
- Retinoate(c): symbol HC00532_c; in cytosol
- Retinoate(s): symbol HC00532_s; in extracellular_sinusoidal_space
- Serotonin(b): symbol HC00533_b; in bile_canaliculus
- Serotonin(c): symbol HC00533_c; in cytosol
- Serotonin(s): symbol HC00533_s; in extracellular_sinusoidal_space; fixed
- Urocanate(c): symbol HC00534_c; in cytosol
- Pantetheine(c): symbol HC00554_c; in cytosol
- Pantetheine(m): symbol HC00554_m; in mitochondrion
- Sphinganine(c): symbol HC00556_c; in cytosol
- Deamido-NAD(c): symbol HC00564_c; in cytosol
- Pantothenate(c): symbol HC00568_c; in cytosol
- Pantothenate(s): symbol HC00568_s; in extracellular_sinusoidal_space; fixed
- PNP(s): symbol HC00570_s; in extracellular_sinusoidal_space; fixed
- Crotonyl-CoA(m): symbol HC00572_m; in mitochondrion
- Deoxycytidine(c): symbol HC00574_c; in cytosol
- Deoxycytidine(s): symbol HC00574_s; in extracellular_sinusoidal_space; fixed
- Dephospho-CoA(c): symbol HC00575_c; in cytosol
- Dephospho-CoA(m): symbol HC00575_m; in mitochondrion
- Homocarnosine(c): symbol HC00576_c; in cytosol
- Acrylyl-CoA(m): symbol HC00579_m; in mitochondrion
- Dihydrothymine(c): symbol HC00582_c; in cytosol
- Dihydrothymine(m): symbol HC00582_m; in mitochondrion
- Porphobilinogen(c): symbol HC00588_c; in cytosol
- 2-Oxoglutaramate(c): symbol HC00591_c; in cytosol
- 2-Oxoglutaramate(m): symbol HC00591_m; in mitochondrion
- cGMP(c): symbol HC00592_c; in cytosol
- L-2-Aminoadipate(c): symbol HC00599_c; in cytosol
- L-2-Aminoadipate(m): symbol HC00599_m; in mitochondrion
- Mercaptopyruvate(c): symbol HC00600_c; in cytosol
- Ferricytochrome_b5(c): symbol HC00617_c; in cytosol
- Ferrocytochrome_b5(c): symbol HC00619_c; in cytosol
- 3-Phosphoserine(c): symbol HC00621_c; in cytosol
- Hydracrylate(m): symbol HC00625_m; in mitochondrion
- 6-Deoxy-L-galactose(c): symbol HC00626_c; in cytosol
- Hydroxymethylbilane(c): symbol HC00628_c; in cytosol
- 2-Methylbutyryl-CoA(m): symbol HC00632_m; in mitochondrion
- 4-Maleylacetoacetate(c): symbol HC00635_c; in cytosol
- UroporphyrinogenIII(c): symbol HC00643_c; in cytosol
- Squalene_2,3-oxide(r): symbol HC00645_r; in Golgi_EndoplasmaticReticulum
- Fumarylacetoacetate(c): symbol HC00648_c; in cytosol
- Protoporphyrinogen_IX(c): symbol HC00656_c; in cytosol
- Protoporphyrinogen_IX(m): symbol HC00656_m; in mitochondrion
- Trehalose(s): symbol HC00658_s; in extracellular_sinusoidal_space; fixed
- (R)-3-Hydroxybutanoate(c): symbol HC00661_c; in cytosol
- (R)-3-Hydroxybutanoate(s): symbol HC00661_s; in extracellular_sinusoidal_space; fixed
- (R)-3-Hydroxybutanoate(m): symbol HC00661_m; in mitochondrion
- Fructose-1P(c): symbol HC00662_c; in cytosol
- D-Tagatose-6P(c): symbol HC00664_c; in cytosol
- Orotidine-5P(c): symbol HC00669_c; in cytosol
- (R)-5-Phosphomevalonate(p): symbol HC00670_p; in peroxysome
- Sphinganine-1P(c): symbol HC00675_c; in cytosol
- Phosphopantetheine(c): symbol HC00681_c; in cytosol
- Phosphopantetheine(m): symbol HC00681_m; in mitochondrion
- S-Acetyldihydrolipoamide(m): symbol HC00682_m; in mitochondrion
- S-Adenosylmethioninamine(c): symbol HC00683_c; in cytosol; fixed
- (R)-5-Diphosphomevalonate(p): symbol HC00685_p; in peroxysome
- (S)-3-Hydroxybutyryl-CoA(m): symbol HC00686_m; in mitochondrion
- trans-4-Hydroxy-L-proline(c): symbol HC00690_c; in cytosol
- trans-4-Hydroxy-L-proline(m): symbol HC00690_m; in mitochondrion
- Provitamin_D3(r): symbol HC00693_r; in Golgi_EndoplasmaticReticulum
- L-Glutamate_5-semialdehyde(m): symbol HC00694_m; in mitochondrion
- S-Succinyldihydrolipoamide(m): symbol HC00695_m; in mitochondrion
- Inositol-1P(c): symbol HC00698_c; in cytosol
- 4-Hydroxyphenylpyruvate(c): symbol HC00699_c; in cytosol
- Nicotinate_ribonucleotide(c): symbol HC00703_c; in cytosol
- 3-Hydroxyisobutyrate(m): symbol HC00705_m; in mitochondrion
- Lathosterol(r): symbol HC00706_r; in Golgi_EndoplasmaticReticulum
- D-3-Amino-isobutanoate(c): symbol HC00715_c; in cytosol
- D-3-Amino-isobutanoate(s): symbol HC00715_s; in extracellular_sinusoidal_space; fixed
- D-3-Amino-isobutanoate(m): symbol HC00715_m; in mitochondrion
- Malonyl-ACP(c): symbol HC00717_c; in cytosol
- N-Methylethanolamine-P(c): symbol HC00718_c; in cytosol
- (R)-Methylmalonyl-CoA(m): symbol HC00721_m; in mitochondrion
- GDP-4-dehydro-6-deoxy-D-mannose(c): symbol HC00728_c; in cytosol
- Glucono-1,5-lactone-6P(r): symbol HC00733_r; in Golgi_EndoplasmaticReticulum
- Glucono-1,5-lactone-6P(c): symbol HC00733_c; in cytosol
- 3alpha,7alpha,12alpha-Trihydroxy-5beta-cholestan-26-al(c): symbol HC00757_c; in cytosol
- Na+(r): symbol HC00763_r; in Golgi_EndoplasmaticReticulum
- Na+(c): symbol HC00763_c; in cytosol
- Na+(s): symbol HC00763_s; in extracellular_sinusoidal_space; fixed
- NH4+(c): symbol HC00765_c; in cytosol
- NH4+(s): symbol HC00765_s; in extracellular_sinusoidal_space; fixed
- dUDP(c): symbol HC00768_c; in cytosol
- dUDP(m): symbol HC00768_m; in mitochondrion
- FADH2(c): symbol HC00770_c; in cytosol
- FADH2(m): symbol HC00770_m; in mitochondrion
- Cys-Gly(c): symbol HC00784_c; in cytosol
- Cys-Gly(s): symbol HC00784_s; in extracellular_sinusoidal_space; fixed
- Stearate(r): symbol HC00793_r; in Golgi_EndoplasmaticReticulum
- Stearate(c): symbol HC00793_c; in cytosol
- Stearate(s): symbol HC00793_s; in extracellular_sinusoidal_space; fixed
- Stearate(l): symbol HC00793_l; in lysosome
- Linoleate(r): symbol HC00796_r; in Golgi_EndoplasmaticReticulum
- Linoleate(c): symbol HC00796_c; in cytosol
- Linoleate(s): symbol HC00796_s; in extracellular_sinusoidal_space; fixed
- Linoleate(l): symbol HC00796_l; in lysosome
- Chitobiose(s): symbol HC00822_s; in extracellular_sinusoidal_space
- Chitobiose(l): symbol HC00822_l; in lysosome
- Cysteamine(c): symbol HC00823_c; in cytosol
- Elaidate(c): symbol HC00830_c; in cytosol
- Elaidate(s): symbol HC00830_s; in extracellular_sinusoidal_space; fixed
- L-Fuculose(c): symbol HC00832_c; in cytosol; fixed
- Lanosterol(r): symbol HC00833_r; in Golgi_EndoplasmaticReticulum
- Lanosterol(p): symbol HC00833_p; in peroxysome; fixed
- Xanthosine(c): symbol HC00838_c; in cytosol
- Choloyl-CoA(r): symbol HC00844_r; in Golgi_EndoplasmaticReticulum; fixed
- Choloyl-CoA(c): symbol HC00844_c; in cytosol
- Choloyl-CoA(p): symbol HC00844_p; in peroxysome
- Desmosterol(r): symbol HC00847_r; in Golgi_EndoplasmaticReticulum; fixed
- O-(4-Hydroxy-3,5-diidophenyl)-3,5-diiodo-L-tyrosine(c): symbol HC00849_c; in cytosol
- O-(4-Hydroxy-3,5-diidophenyl)-3,5-diiodo-L-tyrosine(s): symbol HC00849_s; in extracellular_sinusoidal_space
- Lauroyl-CoA(m): symbol HC00850_m; in mitochondrion
- Lauroyl-CoA(p): symbol HC00850_p; in peroxysome
- 5-Oxoproline(c): symbol HC00856_c; in cytosol
- Glycocholate(b): symbol HC00863_b; in bile_canaliculus; fixed
- Glycocholate(c): symbol HC00863_c; in cytosol
- Glycocholate(s): symbol HC00863_s; in extracellular_sinusoidal_space; fixed
- Octanoyl-CoA(m): symbol HC00869_m; in mitochondrion
- Octanoyl-CoA(p): symbol HC00869_p; in peroxysome
- Acetylcholine(b): symbol HC00877_b; in bile_canaliculus
- Acetylcholine(c): symbol HC00877_c; in cytosol
- Acetylcholine(s): symbol HC00877_s; in extracellular_sinusoidal_space
- Leukotriene_C4(c): symbol HC00898_c; in cytosol
- Leukotriene_C4(s): symbol HC00898_s; in extracellular_sinusoidal_space; fixed
- Methylmalonate(c): symbol HC00900_c; in cytosol
- Methylmalonate(m): symbol HC00900_m; in mitochondrion
- Protein_lysine(c): symbol HC00904_c; in cytosol; fixed
- Protoporphyrin(m): symbol HC00905_m; in mitochondrion
- Dehydroalanine(c): symbol HC00906_c; in cytosol
- 2-Aminomuconate(c): symbol HC00907_c; in cytosol
- L-Cystathionine(c): symbol HC00916_c; in cytosol
- Triiodothyronine(c): symbol HC00943_c; in cytosol
- Triiodothyronine(s): symbol HC00943_s; in extracellular_sinusoidal_space
- Xanthurenate(c): symbol HC00945_c; in cytosol
- Xanthurenate(s): symbol HC00945_s; in extracellular_sinusoidal_space; fixed
- L-3-Cyanoalanine(s): symbol HC00955_s; in extracellular_sinusoidal_space; fixed
- Chenodiol(r): symbol HC00958_r; in Golgi_EndoplasmaticReticulum
- Chenodiol(b): symbol HC00958_b; in bile_canaliculus; fixed
- Chenodiol(c): symbol HC00958_c; in cytosol
- Chenodiol(s): symbol HC00958_s; in extracellular_sinusoidal_space; fixed
- Estrone_3-sulfate(c): symbol HC00961_c; in cytosol
- Estrone_3-sulfate(s): symbol HC00961_s; in extracellular_sinusoidal_space; fixed
- O-Acetylcarnitine(r): symbol HC00966_r; in Golgi_EndoplasmaticReticulum
- O-Acetylcarnitine(c): symbol HC00966_c; in cytosol
- O-Acetylcarnitine(m): symbol HC00966_m; in mitochondrion
- O-Acetylcarnitine(p): symbol HC00966_p; in peroxysome
- Myristoyl-CoA(m): symbol HC00971_m; in mitochondrion
- Myristoyl-CoA(p): symbol HC00971_p; in peroxysome
- 3-Ureidopropionate(c): symbol HC00975_c; in cytosol
- L-Formylkynurenine(c): symbol HC00985_c; in cytosol
- L-Octanoylcarnitine(c): symbol HC01007_c; in cytosol
- L-Octanoylcarnitine(m): symbol HC01007_m; in mitochondrion
- L-Octanoylcarnitine(p): symbol HC01007_p; in peroxysome
- 3-Dehydrosphinganine(c): symbol HC01019_c; in cytosol
- Isovaleryl-CoA(m): symbol HC01021_m; in mitochondrion
- (3Z)-Dodecenoyl-CoA(m): symbol HC01022_m; in mitochondrion
- L-Fucose-1P(c): symbol HC01030_c; in cytosol
- L-Palmitoylcarnitine(r): symbol HC01034_r; in Golgi_EndoplasmaticReticulum
- L-Palmitoylcarnitine(c): symbol HC01034_c; in cytosol
- L-Palmitoylcarnitine(m): symbol HC01034_m; in mitochondrion
- L-Palmitoylcarnitine(p): symbol HC01034_p; in peroxysome
- 3-Methylcrotonyl-CoA(m): symbol HC01047_m; in mitochondrion
- 5-Phosphoribosylamine(c): symbol HC01053_c; in cytosol
- (2E)-Dodecenoyl-CoA(m): symbol HC01078_m; in mitochondrion
- (2E)-Dodecenoyl-CoA(p): symbol HC01078_p; in peroxysome
- 3-Hydroxy-L-kynurenine(c): symbol HC01079_c; in cytosol
- 3-Methylglutaconyl-CoA(m): symbol HC01081_m; in mitochondrion
- 3-Phosphonooxypyruvate(c): symbol HC01082_c; in cytosol
- CoproporphyrinogenIII(c): symbol HC01085_c; in cytosol
- Glutamyl-5P(m): symbol HC01092_m; in mitochondrion
- 2-Methylacetoacetyl-CoA(m): symbol HC01101_m; in mitochondrion
- Tiglyl-CoA(m): symbol HC01102_m; in mitochondrion
- 4-Nitrophenyl-P(s): symbol HC01104_s; in extracellular_sinusoidal_space; fixed
- AIR(c): symbol HC01108_c; in cytosol; fixed
- Galactose-1P(c): symbol HC01111_c; in cytosol
- Argininosuccinate(c): symbol HC01113_c; in cytosol
- NeuNGc(c): symbol HC01115_c; in cytosol
- Presqualene-PP(r): symbol HC01118_r; in Golgi_EndoplasmaticReticulum
- Methacrylyl-CoA(m): symbol HC01122_m; in mitochondrion
- 2-Oxo-3-methylvalerate(m): symbol HC01123_m; in mitochondrion
- 5-Formyl-THF(m): symbol HC01125_m; in mitochondrion
- D-4-Phosphopantothenate(c): symbol HC01127_c; in cytosol
- 7alpha-Hydroxycholesterol(r): symbol HC01146_r; in Golgi_EndoplasmaticReticulum
- 4-Imidazolone-5-propanoate(c): symbol HC01157_c; in cytosol
- 6-Pyruvoyltetrahydropterin(c): symbol HC01159_c; in cytosol
- Apo-ACP(c): symbol HC01161_c; in cytosol
- CMP-NeuNGc(c): symbol HC01162_c; in cytosol
- Quinolinate(c): symbol HC01168_c; in cytosol
- Dopamine(b): symbol HC01175_b; in bile_canaliculus
- Dopamine(c): symbol HC01175_c; in cytosol
- Dopamine(s): symbol HC01175_s; in extracellular_sinusoidal_space; fixed
- Tagatose-1,6PP(c): symbol HC01180_c; in cytosol
- Adenylosuccinate(c): symbol HC01183_c; in cytosol
- 2-Aminomuconate_semialdehyde(c): symbol HC01186_c; in cytosol
- GAR(c): symbol HC01190_c; in cytosol
- 1-Pyrroline-5-carboxylate(c): symbol HC01199_c; in cytosol
- 1-Pyrroline-5-carboxylate(m): symbol HC01199_m; in mitochondrion
- Acetyl-ACP(c): symbol HC01204_c; in cytosol
- 3-Hydroxyisobutyryl-CoA(m): symbol HC01223_m; in mitochondrion
- 2-Aminoadipate_6-semialdehyde(c): symbol HC01230_c; in cytosol
- 2-Aminoadipate_6-semialdehyde(m): symbol HC01230_m; in mitochondrion
- N-Pantothenoylcysteine(c): symbol HC01231_c; in cytosol
- N-Pantothenoylcysteine(m): symbol HC01231_m; in mitochondrion
- 6-Lactoyl-5,6,7,8-tetrahydropterin(c): symbol HC01254_c; in cytosol
- But-2-enoyl-ACP(c): symbol HC01255_c; in cytosol
- N-Acetylglucosamine-1P(c): symbol HC01256_c; in cytosol
- N-Acetylmannosamine-6P(c): symbol HC01257_c; in cytosol
- L-1-Pyrroline-3-hydroxy-5-carboxylate(c): symbol HC01261_c; in cytosol
- L-1-Pyrroline-3-hydroxy-5-carboxylate(m): symbol HC01261_m; in mitochondrion
- (R)-4-Phosphopantothenoyl-cysteine(c): symbol HC01276_c; in cytosol
- (R)-4-Phosphopantothenoyl-cysteine(m): symbol HC01276_m; in mitochondrion
- N-Formyl-GAR(c): symbol HC01281_c; in cytosol
- (S)-3-Hydroxy-2-methylbutyryl-CoA(m): symbol HC01287_m; in mitochondrion
- 2-Amino-3-carboxymuconate_semialdehyde(c): symbol HC01288_c; in cytosol
- S-(2-Methylpropanoyl)-dihydrolipoamide(m): symbol HC01292_m; in mitochondrion
- 3alpha,7alpha-Dihydroxy-5beta-cholestanate(r): symbol HC01313_r; in Golgi_EndoplasmaticReticulum
- 3alpha,7alpha-Dihydroxy-5beta-cholestanate(c): symbol HC01313_c; in cytosol
- 3alpha,7alpha-Dihydroxy-5beta-cholestanate(p): symbol HC01313_p; in peroxysome
- Dehydroepiandrosterone_sulfate(c): symbol HC01314_c; in cytosol
- Dehydroepiandrosterone_sulfate(s): symbol HC01314_s; in extracellular_sinusoidal_space; fixed
- (R)-3-Hydroxybutanoyl-ACP(c): symbol HC01321_c; in cytosol
- (R)-3-Hydroxydecanoyl-ACP(c): symbol HC01322_c; in cytosol
- (R)-3-Hydroxyoctanoyl-ACP(c): symbol HC01323_c; in cytosol
- (R)-3-Hydroxypalmitoyl-ACP(c): symbol HC01326_c; in cytosol
- 5-Phosphoribosylformylglycinamidine(c): symbol HC01329_c; in cytosol
- 3alpha,7alpha-Dihydroxy-5beta-cholestanoyl-CoA(r): symbol HC01332_r; in Golgi_EndoplasmaticReticulum
- 3alpha,7alpha-Dihydroxy-5beta-cholestanoyl-CoA(p): symbol HC01332_p; in peroxysome
- AICAR(c): symbol HC01334_c; in cytosol
- HMA(c): symbol HC01335_c; in cytosol
- 3alpha,7alpha,12alpha-Trihydroxy-5beta-cholestanate(r): symbol HC01340_r; in Golgi_EndoplasmaticReticulum
- 3alpha,7alpha,12alpha-Trihydroxy-5beta-cholestanate(c): symbol HC01340_c; in cytosol
- 3alpha,7alpha,12alpha-Trihydroxy-5beta-cholestanate(p): symbol HC01340_p; in peroxysome
- FAICAR(c): symbol HC01344_c; in cytosol
- 5-Phosphoribosyl-4-carboxy-5-aminoimidazole(c): symbol HC01347_c; in cytosol
- 3alpha,7alpha,12alpha-Trihydroxy-5beta-cholestanoyl-CoA(r): symbol HC01348_r; in Golgi_EndoplasmaticReticulum
- 3alpha,7alpha,12alpha-Trihydroxy-5beta-cholestanoyl-CoA(p): symbol HC01348_p; in peroxysome
- SAICAR(c): symbol HC01356_c; in cytosol
- Dihydroneopterin(s): symbol HC01361_s; in extracellular_sinusoidal_space; fixed
- 6-[(1S,2R)-1,2-Dihydroxy-3-triphosphooxypropyl]-7,8-dihydropterin(c): symbol HC01367_c
- 6-[(1S,2R)-1,2-Dihydroxy-3-triphosphooxypropyl]-7,8-dihydropterin(s): symbol HC01367_s; fixed
- 6-[(1S,2R)-1,2-Dihydroxy-3-triphosphooxypropyl]-7,8-dihydropterin(n): symbol HC01367_n
- 3-Ureidoisobutyrate(c): symbol HC01371_c; in cytosol
- 7-Dehydrodesmosterol(r): symbol HC01373_r; in Golgi_EndoplasmaticReticulum
- 14-Demethyllanosterol(r): symbol HC01374_r; in Golgi_EndoplasmaticReticulum
- S-(2-Methylbutanoyl)-dihydrolipoamide(m): symbol HC01376_m; in mitochondrion
- S-(3-Methylbutanoyl)-dihydrolipoamide(m): symbol HC01377_m; in mitochondrion
- Taurocholate(b): symbol HC01378_b; in bile_canaliculus; fixed
- Taurocholate(c): symbol HC01378_c; in cytosol
- Taurocholate(s): symbol HC01378_s; in extracellular_sinusoidal_space; fixed
- Taurocholate(p): symbol HC01378_p; in peroxysome
- Dodecanoyl-ACP(c): symbol HC01394_c; in cytosol
- (S)-3-Hydroxyhexadecanoyl-CoA(m): symbol HC01397_m; in mitochondrion
- (S)-3-Hydroxyhexadecanoyl-CoA(p): symbol HC01397_p; in peroxysome
- 3-Oxopalmitoyl-CoA(m): symbol HC01398_m; in mitochondrion
- 3-Oxopalmitoyl-CoA(p): symbol HC01398_p; in peroxysome
- (S)-3-Hydroxytetradecanoyl-CoA(m): symbol HC01399_m; in mitochondrion
- (S)-3-Hydroxytetradecanoyl-CoA(p): symbol HC01399_p; in peroxysome
- 3-Oxotetradecanoyl-CoA(m): symbol HC01400_m; in mitochondrion
- 3-Oxotetradecanoyl-CoA(p): symbol HC01400_p; in peroxysome
- (S)-3-Hydroxydodecanoyl-CoA(m): symbol HC01401_m; in mitochondrion
- (S)-3-Hydroxydodecanoyl-CoA(p): symbol HC01401_p; in peroxysome
- 3-Oxododecanoyl-CoA(m): symbol HC01402_m; in mitochondrion
- 3-Oxododecanoyl-CoA(p): symbol HC01402_p; in peroxysome
- (S)-Hydroxydecanoyl-CoA(m): symbol HC01403_m; in mitochondrion
- (S)-Hydroxydecanoyl-CoA(p): symbol HC01403_p; in peroxysome
- 3-Oxodecanoyl-CoA(m): symbol HC01404_m; in mitochondrion; fixed
- 3-Oxodecanoyl-CoA(p): symbol HC01404_p; in peroxysome
- (S)-Hydroxyoctanoyl-CoA(m): symbol HC01405_m; in mitochondrion
- 3-Oxooctanoyl-CoA(m): symbol HC01406_m; in mitochondrion
- (S)-Hydroxyhexanoyl-CoA(m): symbol HC01407_m; in mitochondrion
- 3-Oxohexanoyl-CoA(m): symbol HC01408_m; in mitochondrion
- Hexanoyl-CoA(m): symbol HC01409_m; in mitochondrion
- (2E)-Hexenoyl-CoA(m): symbol HC01410_m; in mitochondrion
- (2E)-Hexadecenoyl-CoA(r): symbol HC01411_r; in Golgi_EndoplasmaticReticulum
- (2E)-Hexadecenoyl-CoA(c): symbol HC01411_c; in cytosol
- (2E)-Hexadecenoyl-CoA(m): symbol HC01411_m; in mitochondrion
- (2E)-Hexadecenoyl-CoA(p): symbol HC01411_p; in peroxysome
- (2E)-Tetradecenoyl-CoA(m): symbol HC01412_m; in mitochondrion
- (2E)-Tetradecenoyl-CoA(p): symbol HC01412_p; in peroxysome
- Decanoyl-CoA(m): symbol HC01413_m; in mitochondrion
- Decanoyl-CoA(p): symbol HC01413_p; in peroxysome; fixed
- (2E)-Decenoyl-CoA(m): symbol HC01414_m; in mitochondrion
- (2E)-Decenoyl-CoA(p): symbol HC01414_p; in peroxysome
- (2E)-Octenoyl-CoA(m): symbol HC01415_m; in mitochondrion
- Chenodeoxycholoyl-CoA(r): symbol HC01426_r; in Golgi_EndoplasmaticReticulum